Taar7a (MGI:MGI:2685075)
Organism: Mus musculus
Type: Gene Ontology causal activity model

Annotated activities:
- Taar7a has G protein-coupled amine receptor activity [PMID 15718104]
- Taar7a acts causally upstream of or within G protein-coupled receptor signaling pathway [PMID 15718104]
Other statements:
- Taar7a (located in membrane) [PMID 15718104]